A KEGG ortholog group

## Functional classification
- KEGG Orthology (KO) > Not Included in Pathway or Brite > Unclassified: metabolism > Enzymes with EC numbers
- Enzymes > 1. Oxidoreductases > 1.8  Acting on a sulfur group of donors > 1.8.4  With a disulfide as acceptor > 1.8.4.11  peptide-methionine (S)-S-oxide reductase
- Enzymes > 1. Oxidoreductases > 1.8  Acting on a sulfur group of donors > 1.8.4  With a disulfide as acceptor > 1.8.4.12  peptide-methionine (R)-S-oxide reductase

This ortholog is peptide methionine sulfoxide reductase msrA/msrB.
KEGG ortholog K12267
Symbol: msrAB
EC: 1.8.4.11, 1.8.4.12

## Cross-references
- COG: COG0225 COG0229
- GO: 0008113 0033743

## References
- Olry A et al. Characterization of the methionine sulfoxide reductase activities of PILB, a probable virulence factor from Neisseria meningitidis. J Biol Chem 277:12016-22 (2002) doi:10.1074/jbc.M112350200
- Kim YK et al. Structural and kinetic analysis of an MsrA-MsrB fusion protein from Streptococcus pneumoniae. Mol Microbiol 72:699-709 (2009) doi:10.1111/j.1365-2958.2009.06680.x
